Organism: Pseudomonas aeruginosa PAO1
Location: Cytoplasmic Membrane
General function: signal transduction, regulation of transcription, DNA-templated
Specific function: signal transducer activity

Protein: RbDA (rbdA, PA0861)